Cell differentiation, altered leads to Neural tube defects
Key event relationship 1808, AOP-Wiki
Upstream event: Cell differentiation, altered
Downstream event: Neural tube defects

Part of:
- Histone deacetylase inhibition leads to neural tube defects (AOP 275)

Description:
During the process of neural tube closure, the cells at the dorsal boundary a new cell type arises, the neural crest cells. These cells undergo an epithelial to mesenchymal transition that enables them to migrate away from the neural tube. If the neuroepithelial cells of the neural tube express the wrong regulator genes it may happen that they acquire such neural crest characteristics, which prevents them from performing the closure of the neural tube.

Biological plausibility:
Many HDAC inhibitors used as drugs have been shown to induce congenital malformations, including neural tube closure defects in humans and model organisms (Menegola et al., 1996; Nau, 1994). Most studies show that after treatment with HDAC inhibitors these malformations occur in the experimental animals, however direct evidence that neural tube closure defects result from wrongly differentiated neural tube cells.

Empirical evidence:
TSA treated chicken embryos showed a disturbed gene expression pattern of the posterior neural tube, that points to a wrong differentiation track towards neural crest cells. This was shown by in situ immune staining using neural crest-specific antibodies (Murko et al., 2013).
Further Menegola et al. showed direct evidence that HDAC inhibition is occurring in vivo in the neural tube of mice (Menegola et al., 2005).

Uncertainties and inconsistencies:
Due to lacking studies directly showing that the neural tube cells are wrongly differentiated and that this may causative for closure defects the uncertainty of this KER is very high and based on correlation studies.

References:
Menegola, E., Broccia, M. L., Nau, H. et al. (1996). Teratogenic effects of sodium valproate in mice and rats at midgestation and at term. Teratog Carcinog Mutagen 16, 97-108.​ doi:10.1002/(SICI)1520-6866(1996)16:2<97::AID-TCM4>3.0.CO;2-A
Menegola, E., Di Renzo, F., Broccia, M. L. et al. (2005). Inhibition of histone deacetylase activity on specific embryonic tissues as a new mechanism for teratogenicity. Birth Defects Res B Dev Reprod Toxicol 74, 392-398. doi:10.1002/bdrb.20053
Murko, C., Lagger, S., Steiner, M. et al. (2013). Histone deacetylase inhibitor trichostatin a induces neural tube defects and promotes neural crest specification in the chicken neural tube. Differentiation 85, 55-66. doi:10.1016/j.diff.2012.12.001
Nau, H. (1994). Valproic acid-induced neural tube defects. Ciba Found Symp 181, 144-152; discussion 152-160.